# diphthine:ammonia ligase (AMP-forming)
KEGG reaction R03613

Equation
ATP + Peptide diphthine + Ammonia + H+ <=> AMP + Diphosphate + Peptide diphthamide

Compounds
* ATP (C00002, C10H16N5O13P3)
* Diphosphate (C00013, H4P2O7)
* Ammonia (C00014, NH3)
* AMP (C00020, C10H14N5O7P)
* H+ (C00080, H)
* Peptide diphthine (C01573, C14H21N5O4R2)
* Peptide diphthamide (C02872, C14H23N6O3R2)

Substrate-product pairs
* Peptide diphthine / Peptide diphthamide (RC00358)

Enzymes
* 6.3.2.23 homoglutathione synthase (EC 6.3.1.14)

Orthologs
* diphthine-ammonia ligase (DPH6, K06927): human DPH6; budding yeast DPH6; Arabidopsis AT3G04480

Cross-references
* RHEA: 19756
